Enzyme: PTK2
Organism: Gallus gallus
Source: iPTMnet
Note: the organism is that of the substrates

Substrates (phosphorylation sites) (1):
- PTK2 (protein tyrosine kinase 2): Y397 (UniProt); PMID 12370821
